linalool biosynthesis I (MetaCyc pathway; reactions matched in BKMS-react)

1. dimethylallyl diphosphate + isopentenyl diphosphate = diphosphate + geranyl diphosphate
   enzyme: dimethylallyltranstransferase (EC 2.5.1.1) [Homo sapiens FDPS, GGPS1; Mus musculus Fdps, Ggps1; Saccharomyces cerevisiae S288C ERG20, BTS1; Arabidopsis thaliana FPS1, FPS2, GGPPS1, GGPPS2, GGPP3, GGPP4, GGPP6, At2g18620, At3g14510, GGPPS9, At3g20160, At3g29430]; (2E,6E)-farnesyl diphosphate synthase (EC 2.5.1.10) [Homo sapiens FDPS, GGPS1; Mus musculus Fdps, Ggps1; Saccharomyces cerevisiae S288C ERG20, BTS1; Escherichia coli K-12 ispA; Arabidopsis thaliana FPS1, FPS2, GGPPS1, GGPPS2, GGPP3, GGPP4, GGPP6, At2g18620, At3g14510, GGPPS9, At3g20160, At3g29430; Bacillus subtilis subsp. subtilis str. 168 ispA]; geranylgeranyl diphosphate synthase (EC 2.5.1.29) [Homo sapiens GGPS1; Mus musculus Ggps1; Saccharomyces cerevisiae S288C BTS1; Arabidopsis thaliana GGPPS1, GGPPS2, GGPP3, GGPP4, GGPP6, At2g18620, At3g14510, GGPPS9, At3g20160, At3g29430, At3g32040, SPS1]; chrysanthemyl diphosphate synthase (EC 2.5.1.67); lavandulyl diphosphate synthase (EC 2.5.1.69)
   note: natural substrates
   ids: KEGG R01658; MetaCyc GPPSYN-RXN; SABIO-RK 1793; BRENDA BR47563
2. geranyl diphosphate + H2O = (3R)-linalool + diphosphate
   enzyme: S-linalool synthase (EC 4.2.3.25) [Arabidopsis thaliana TPS14]; R-linalool synthase (EC 4.2.3.26); no enzyme assigned
   note: natural substrates
   ids: KEGG R07632; MetaCyc 4.2.3.26-RXN; SABIO-RK 15499,15977; BRENDA BR48698,BS398886
Gene names in square brackets are Swiss-Prot proteins with that EC number.